Proposed reaction pathway and calculated rotational barriers
PMC12522152
